Complex: BCL-XL complex
Organism: Rattus norvegicus
Complex Portal accession: CPX-300
Also called: BCL-XL dimer; BCL-XL homodimer; Bcl2l1 homodimer
Assembly: Homodimer

Anti-apoptotic key regulator of the intrinsic apoptotic pathway, preventing activation of the cell death mediators BAX and BAK, one or both of which are required for the execution phase of apoptosis. Preventing the release of mitochondrial proteins. Normally cytosolic, binds to the membrane upon activation by caspase cleavage.

Properties: Homodimerization of the pro-survival protein Bcl-XL in the cytosol involves a C-terminal membrane-targeting alpha-helix from one monomer and a hydrophobic groove on the other monomer.

Gene Ontology: negative regulation of release of cytochrome c from mitochondria (GO:0090201); Bcl-2 family protein complex (GO:0097136); negative regulation of mitochondrial outer membrane permeabilization involved in apoptotic signaling pathway (GO:1901029)

Components:
1. Bcl2l1 (Bcl-2-like protein 1, UniProt P53563-1), 2 copies

Evidence: biological system reconstruction evidence based on orthology evidence used in manual assertion (ECO:0005544)
References: PMID 14634621